Regulog: Purine - Vibrionales
Species: Vibrionales
Database: RegPrecise 3
Biological process: Purine metabolism
Effector: Guanine; Adenine
Regulator family: RF00167
Regulator type: RNA regulatory element
Genomes: Vibrio vulnificus CMCP6 (1 genes); Vibrio parahaemolyticus RIMD 2210633 (1 genes); Photobacterium profundum SS9 (1 genes); Vibrio shilonii AK1 (1 genes); Vibrio splendidus LGP32 (1 genes); Vibrio harveyi ATCC BAA-1116 (1 genes)

Regulated gene orthologs, most conserved first:
- add (Adenosine deaminase (EC 3.5.4.4)): 5 of 6 genomes (VV20468, VPA1292, PBPRB1379, VSAK1_22104, VIBHAR_06421)
- pbuG (Xanthine/uracil/thiamine/ascorbate permease family protein): 1 of 6 genomes (VS_0162)
